A KEGG ortholog group

This ortholog is two-component system, CitB family, response regulator.
KEGG ortholog K02475
